MAVS Immune Recognition Pathway in Viral Infection and Sepsis
The MAVS Immune Recognition Pathway in Viral Infection and Sepsis. Arjun Sharma, et al. Antioxid Redox Signal.  December 2021;35(16):1376-1392. PMC8817698, F3

Recognition of viral RNA by cellular PRR. RIG-I and MDA5 are immune sensors of the RLR family involved in the recognition of viral RNA. Following binding of viral dsRNA, RIG-I and MDA5 interact with the MAVS via CARDs to transduce pleiotropic signaling via different kinase complexes. This leads to the activation and phosphorylation of transcription factors (NFκB, IRF3/IRF7), their entry into the nucleus, and initiation of expression of type I IFNs and antiviral genes, which mediate a cellular host defense program to fight infection. In parallel, RNA from viruses can also induce the transcription of type I IFNs and antiviral genes through TLR signaling pathways. dsRNA, double-stranded RNA; IFN, interferon; IKK, IκB kinase; IRF, interferon regulatory factor; NFκB, nuclear factor kappa B; PRR, proline rich region; TLR, Toll-like receptor; Ub, ubiquitin. Color images are available online.

Text mining of the figure suggests these Homo sapiens genes: MAVS, TBK1, IRF3, IRF7
